Fenoterol
organism not stated, Comparative Toxicogenomics Database, MeSH D005280

Interactions in context:
- Fenoterol binds to and results in increased activity of ADRB2 protein (PMID 19462961)
